References for The IP₃R binding protein released with inositol 1,4,5-trisphosphate (IRBIT) Family (TC 8.A.151)

Mikoshiba, K. (2012). The discovery and structural investigation of the IP₃ receptor and the associated IRBIT protein. Adv Exp Med Biol 740: 281-304.
Su, P., H. Wu, M. Wang, L. Cai, Y. Liu, and L.M. Chen. (2020). IRBIT activates NBCe1-B by releasing the auto-inhibition module from the transmembrane domain. J. Physiol. [Epub: Ahead of Print]